Organism: Bos taurus
Type: enzyme
General function: Involved in lysozyme activity
Specific function: Sperm surface membrane protein that may be involved in sperm-egg plasma membrane adhesion and fusion during fertilization. It could be a potential receptor for the egg oligosaccharide residue N-acetylglucosamine, which is present in the extracellular matrix over the egg plasma membrane. The processed form has no detectable bacteriolytic activity in vitro (By similarity).

## Associated metabolites
N-Acetyl-D-glucosamine

Protein: Sperm acrosome membrane-associated protein 3 (gene SPACA3, UniProt A6QQ77, BMDBP02541)